site-specific DNA-methyltransferase (adenine-specific)
Rhea reaction RHEA:15197

Enzyme classification: EC 2.1.1.72, site-specific DNA-methyltransferase (adenine-specific)
Equation: a 2'-deoxyadenosine in DNA + S-adenosyl-L-methionine = an N(6)-methyl-2'-deoxyadenosine in DNA + S-adenosyl-L-homocysteine + H(+)
Left side:
- a 2'-deoxyadenosine in DNA: GENERIC:12418; reactive part dAMP residue (CHEBI:90615)
- S-adenosyl-L-methionine [S-adenosyl-L-methionine zwitterion]: CHEBI:59789; formula C15H23N6O5S, charge 1; SMILES C[S+](CC[C@H]([NH3+])C(=O)[O-])C[C@H]1O[C@@H](n2cnc3c(N)ncnc32)[C@H](O)[C@@H]1O
Right side:
- an N(6)-methyl-2'-deoxyadenosine in DNA: GENERIC:12419; reactive part N(6)-methyl-dAMP residue (CHEBI:90616)
- S-adenosyl-L-homocysteine [S-adenosyl-L-homocysteine zwitterion]: CHEBI:57856; formula C14H20N6O5S, charge 0; SMILES Nc1ncnc2c1ncn2[C@@H]1O[C@H](CSCC[C@H]([NH3+])C(=O)[O-])[C@@H](O)[C@H]1O
- H(+) [hydron]: CHEBI:15378; formula H, charge 1; SMILES [H+]
Reaction SMILES (left to right): *O[C@H]1C[C@H](N2C=NC3=C2N=CN=C3N)O[C@@H]1COP(*)(=O)[O-].C[S+](CC[C@H]([NH3+])C(=O)[O-])C[C@H]1O[C@@H](N2C=NC3=C2N=CN=C3N)[C@H](O)[C@@H]1O>>*O[C@H]1C[C@H](N2C=NC3=C2N=CN=C3NC)O[C@@H]1COP(*)(=O)[O-].NC1=NC=NC2=C1N=CN2[C@@H]1O[C@H](CSCC[C@H]([NH3+])C(=O)[O-])[C@@H](O)[C@H]1O.[H+]
Status: approved, chemically balanced.
Gene Ontology function: GO:0009007 site-specific DNA-methyltransferase (adenine-specific) activity
Cross-references: EcoCyc 2.1.1.72-RXN; MetaCyc 2.1.1.72-RXN; KEGG R02961

Enzymes curated in Swiss-Prot (108 proteins, 75 organisms):
- Bacillus subtilis: hsdBM, Type II methyltransferase M.BsuBI (P33563; experimental; PMID:1480472)
- Caenorhabditis elegans: damt-1, DNA N6-methyl methyltransferase (Q09956; experimental; PMID:25936839)
- Cereibacter sphaeroides (Rhodobacter sphaeroides): rsrIM, Type II methyltransferase M.RsrI (P14751; experimental; PMID:2690017)
- Enterobacteria phage T4 (Bacteriophage T4): DAM, DNA adenine methylase (P04392; experimental; PMID:2510127, PMID:7782299)
- Escherichia coli: ecoRIM, Type II methyltransferase M.EcoRI (P00472); ecoRVM, Type II methyltransferase M.EcoRV (P04393); hsdM, Type I restriction enzyme EcoR124I/EcoR124II methylase subunit (P10484; experimental; PMID:20302878, PMID:32483229); mod, Type III restriction-modification enzyme EcoP15I Mod subunit (P12364; curator inference; PMID:26067164); dam, Retron Ec67 DNA adenine methylase (P21311); eco57IR, Type II restriction enzyme and methyltransferase RM.Eco57I (P25239; experimental; PMID:1334260); eco57IBM, Type II methyltransferase M.Eco57I (P25240; experimental; PMID:1334260); hsdM, Type I restriction enzyme EcoprrI methylase subunit (Q47163; by similarity); hsdM, Type I restriction enzyme EcoEI methylase subunit (Q47282; by similarity)
- Escherichia coli (strain K12): hsdM, Type I restriction enzyme EcoKI methylase subunit (P08957; experimental; PMID:8514761); dam, DNA adenine methylase (P0AEE8); yhdJ, DNA adenine methyltransferase YhdJ (P28638; experimental; PMID:17400740)
- Escherichia coli O9:H4 (strain HS): pglX, Adenine-specific methyltransferase BrxX (P0DUF9; experimental; PMID:30418590)
- Escherichia phage P1 (Bacteriophage P1): mod, Type III restriction-modification enzyme EcoPI Mod subunit (P08763); dmt, DNA N-6-adenine-methyltransferase (Q71TL0; experimental; PMID:14715260, PMID:21048863)
- Escherichia phage T1 (Bacteriophage T1): M.T1, DNA N-6-adenine-methyltransferase (Q38156; experimental; PMID:3312202)
- Haemophilus influenzae (strain ATCC 51907 / DSM 11121 / KW20 / Rd): hindIIIM, Type II methyltransferase M.HindIII (P43871); hindIIM, Type II methyltransferase M.HindII (P44414); dam, DNA adenine methylase (P44431); mod, Probable type III restriction-modification enzyme HindVI Mod subunit (P71366); hsdM, Type I restriction enzyme HindI methylase subunit (Q57168; experimental; PMID:4591672)
- Haemophilus phage HP1 (strain HP1c1) (Bacteriophage HP1): DNA N-6-adenine-methyltransferase (P51715; experimental; PMID:10581668)
- Heyndrickxia coagulans (Weizmannia coagulans): bcgIA, Type II restriction enzyme and methyltransferase RM.BcgI (Q07605; experimental; PMID:8276869, PMID:8451198)
- Mus musculus (Mouse): Mettl4, N(6)-adenine-specific methyltransferase METTL4 (Q3U034; physiological direction left-to-right; experimental; PMID:30982744)
- Mycoplasmoides pneumoniae (strain ATCC 29342 / M129 / Subtype 1) (Mycoplasma pneumoniae): MPN_342, Type I restriction enzyme MpnII methylase subunit (P75436; curator inference; PMID:23300489); MPN_111, Uncharacterized adenine-specific methylase MPN_111 (P75451); MPN_108, Uncharacterized adenine-specific methylase MPN_108 (P75561); mte1, Type II methyltransferase M.MpnI (Q50290; experimental; PMID:23300489)
- Natrialba phage PhiCh1 (Bacteriophage Phi-Ch1): PhiCh1_450, DNA adenine methylase (Q9T1P2; experimental; PMID:10712697)
- Salmonella typhimurium (strain LT2 / SGSC1412 / ATCC 700720): dam, DNA adenine methylase (P0DMP3); hsdM, Type I restriction enzyme StySJI methylase subunit (P40813; by similarity); mod, Type III restriction-modification enzyme StyLTI Mod subunit (P40814; experimental; PMID:1995420)
- Streptococcus pneumoniae: dpnM, Type II methyltransferase M1.DpnII (P04043; experimental; PMID:2687877, PMID:2989823); dpnA, Type II methyltransferase M2.DpnII (P09358; experimental; PMID:2687877, PMID:2824782)
- Thermus aquaticus: taqIM, Type II methyltransferase M.TaqI (P14385; experimental; PMID:9931007)
- Vibrio sp. (strain 343): vspIM, Type II methyltransferase M.VspI (Q03055; experimental; PMID:7607528)
- Acinetobacter calcoaceticus: accIM, Type II methyltransferase M.AccI (P25201)
- Aneurinibacillus aneurinilyticus (Bacillus aneurinolyticus): banIIIM, Type II methyltransferase M.BanIII (P22772)
- Azospirillum brasilense: abrIM, Type II methyltransferase M.AbrI (P58284)
- Bacillus cereus (strain H3081.97): pglX, Adenine-specific methyltransferase PglX (P0DUF3; curator inference; PMID:25452498)
- Bacillus subtilis (strain 168): dnmA, DNA methyltransferase A (O31504; curator inference; PMID:32324221)
- Bacteroides thetaiotaomicron (strain ATCC 29148 / DSM 2079 / JCM 5827 / CCUG 10774 / NCTC 10582 / VPI-5482 / E50): hsdM, Type I restriction enzyme BthVORF4518P methylase subunit (Q89Z59; by similarity)
- Brucella abortus (strain 2308): ccrM, DNA methyltransferase CcrM (Q2YMK2)
- Brucella abortus (strain S19): ccrM, DNA methyltransferase CcrM (B2S9Y5)
- Brucella abortus biovar 1 (strain 9-941): ccrM, DNA methyltransferase CcrM (P0C116)
- Brucella anthropi (strain ATCC 49188 / DSM 6882 / CCUG 24695 / JCM 21032 / LMG 3331 / NBRC 15819 / NCTC 12168 / Alc 37) (Ochrobactrum anthropi): ccrM, DNA methyltransferase CcrM (A6WWI2)
- Brucella canis (strain ATCC 23365 / NCTC 10854 / RM-666): ccrM, DNA methyltransferase CcrM (A9M916)
- Brucella melitensis biotype 1 (strain ATCC 23456 / CCUG 17765 / NCTC 10094 / 16M): ccrM, DNA methyltransferase CcrM (Q8YFS6)
- Brucella ovis (strain ATCC 25840 / 63/290 / NCTC 10512): ccrM, DNA methyltransferase CcrM (A5VP58)
- Brucella suis (strain ATCC 23445 / NCTC 10510): ccrM, DNA methyltransferase CcrM (B0CKH7)
- Brucella suis biovar 1 (strain 1330): ccrM, DNA methyltransferase CcrM (Q8G242)
- Caulobacter vibrioides (strain ATCC 19089 / CIP 103742 / CB 15) (Caulobacter crescentus): ccrMIM, DNA methyltransferase CcrM (P0CAW2)
- Caulobacter vibrioides (strain NA1000 / CB15N) (Caulobacter crescentus): ccrMIM, DNA methyltransferase CcrM (B8GZ33; curator inference; PMID:8289276, PMID:8577742)
- Enterobacter cloacae: ecaIM, Type II methyltransferase M.EcaI (P14827; curator inference; PMID:2183182)
- Enterobacteria phage T2 (Bacteriophage T2): DAM, DNA adenine methylase (P12427)
- Escherichia coli O157:H7: dam, DNA adenine methylase (P0AEE9)
- Geobacillus stearothermophilus (Bacillus stearothermophilus): bstVIM, Type II methyltransferase M.BstVI (P43422); bseCIM, Type II methyltransferase M.BseCI (P43423)
- Haemophilus influenzae: hincIIM, Type II methyltransferase M.HincII (P17744); hinfIM, Type II methyltransferase M.HinfI (P20590)
- Haemophilus parahaemolyticus: hhaIIM, Type II methyltransferase M.HhaII (P00473); hphIBM, Type II methyltransferase M2.HphI (P50193)
- Haemophilus parainfluenzae: hpaIM, Type II methyltransferase M.HpaI (P29538)
- Homo sapiens (Human): METTL4, N(6)-adenine-specific methyltransferase METTL4 (Q8N3J2; physiological direction left-to-right; curator inference; PMID:32183942)
- Klebsiella pneumoniae: kpnIM, Type II methyltransferase M.KpnI (P25238)
- Lacticaseibacillus casei (strain Zhang) (Lactobacillus casei): pglX, Adenine-specific methyltransferase PglX (P0DQP1; curator inference; PMID:25747834, PMID:31399407)
- Lactococcus lactis subsp. cremoris (Streptococcus cremoris): llaDCHIB, Type II methyltransferase M2.LlaDCHI (P50178); llaDCHIA, Type II methyltransferase M1.LlaDCHI (P50179)
- Lactococcus lactis subsp. lactis (Streptococcus lactis): llaIM, Modification methylase LlaI (P35516)
- Methanocaldococcus jannaschii (strain ATCC 43067 / DSM 2661 / JAL-1 / JCM 10045 / NBRC 100440) (Methanococcus jannaschii): MJ0132, Type I restriction enzyme MjaVII methylase subunit (Q57596; by similarity); mjaIIIM, Type II methyltransferase M.MjaIII (Q58015); MJ1220, Type I restriction enzyme MjaVIII methylase subunit (Q58617; by similarity); mjaIVMP, Type II methyltransferase M.MjaIV (Q58724); MJECL42, Type I restriction enzyme MjaIX methylase subunit (Q60297; by similarity); MJECS02, Putative type II restriction enzyme and methyltransferase RM.MjaORFECS2P (Q60301)
- Microbacterium ammoniaphilum: mamIM, Type II methyltransferase M.MamI (P50190)
- Moraxella bovis: mboIIM, Type II methyltransferase M1.MboII (P23192); mboIAM, Type II methyltransferase M1.MboI (P34720); mboIBM, Type II methyltransferase M2.MboI (P34721)
- Mycoplasma sp: munIM, Type II methyltransferase M.MunI (P43641)
- Mycoplasmoides genitalium (strain ATCC 33530 / DSM 19775 / NCTC 10195 / G37) (Mycoplasma genitalium): MG184, Type II methyltransferase M.MgeORF184P (Q49400; curator inference; PMID:23300489)
- Neisseria lactamica: nlaIIIM, Type II methyltransferase M.NlaIII (P24582)
- Paramecium bursaria Chlorella virus 1 (PBCV-1): CVIAIIM, Type II methyltransferase M.CviAII (P31118; curator inference; PMID:1437552)
- Paramecium bursaria Chlorella virus NC1A (PBCV-NC1A): CVIBIIIM, Modification methylase CviBIII (P10835); CVIBIM, Type II methyltransferase M.CviBI (Q01511)
- Paramecium bursaria Chlorella virus XZ-6E (PBCV-XZ-6E): CVIRIM, Type II methyltransferase M.CvrRI (P52284)
- Planomicrobium okeanokoites (Planococcus okeanokoites) (Flavobacterium okeanokoites): fokIM, Type II methyltransferase M.FokI (P14871; curator inference; PMID:2647724, PMID:2684765)
- Providencia stuartii: pstIM, Type II methyltransferase M.PstI (P00474)
- Pseudomonas aeruginosa: paeR7IM, Type II methyltransferase M.PaeR7I (P05103)
- Rhizobium meliloti (strain 1021) (Ensifer meliloti) (Sinorhizobium meliloti): smeIM, DNA methyltransferase CcrM (O30569)
- Rhodococcus hoagii (Prescottella equi): ceqIM, Type II methyltransferase M.CeqI (P42828)
- Salmonella potsdam: hsdM, Type I restriction enzyme StySPI methylase subunit (P07989; by similarity)
- Salmonella typhi: dam, DNA adenine methylase (P0A292)
- Salmonella typhimurium: dam, DNA adenine methylase (P0DMP4)
- Serratia marcescens: dam, DNA adenine methylase (P45454)
- Streptococcus sanguinis: stsIM, Modification methylase StsI (P29347)
- Streptomyces albus G: salIM, Type II methyltransferase M.SalI (Q53609)
- Streptomyces coelicolor (strain ATCC BAA-471 / A3(2) / M145): pglX, Adenine-specific methyltransferase PglX (Q8CJM2; curator inference; PMID:25592393)
- Thermus thermophilus (strain ATCC 27634 / DSM 579 / HB8): tthHB8IM, Type II methyltransferase M.TthHB8I (P29749)
- Treponema pallidum (strain DSM 117211 / Nichols): dam, DNA adenine methylase (O33844)
- Vibrio cholerae serotype O1 (strain ATCC 39315 / El Tor Inaba N16961): dam, DNA adenine methylase (P0C6Q8)
- Vibrio cholerae serotype O1 (strain ATCC 39541 / Classical Ogawa 395 / O395): dam, DNA adenine methylase (A5F520)
- Xanthomonas campestris pv. amaranthicola: xamIM, Type II methyltransferase M.XamI (P96188)
- Xanthomonas vasicola: Type II methyltransferase M.XhoI (Q9KVZ8)

Literature: PMID:2159140, PMID:2172084, PMID:17400740, PMID:7782299, PMID:6267988, PMID:30017583
